pyrimidine deoxyribonucleotides de novo biosynthesis III in Acinetobacter baylyi ADP1
Subsystem of OptFlux repository model iAbaylyiV4, a genome-scale metabolic model of Acinetobacter baylyi ADP1. It holds 7 reactions and 5 genes.
The model file names no subsystems; reactions are grouped by the subsystem or pathway that their identifiers have in BiGG, VMH, KEGG or MetaCyc, so a group may be only a fragment of its pathway.

1. cdp reductase
   cdp + reduced thioredoxin <-> oxidized thioredoxin + dcdp + h2o  (cytosol)
   Genes: ACIAD_RS03320 [ACIAD0724] and ACIAD_RS03315 [ACIAD0722]

2. dcdp kinase
   dcdp + atp <-> dctp + adp  (cytosol)
   Genes: ndk [ACIAD0556]

3. udp reductase
   udp + reduced thioredoxin <-> oxidized thioredoxin + dudp + h2o  (cytosol)
   Genes: ACIAD_RS03320 [ACIAD0724] and ACIAD_RS03315 [ACIAD0722]

4. dudp kinase
   dudp + atp <-> dutp + adp  (cytosol)
   Genes: ndk [ACIAD0556]

5. dutp pyrophosphatase
   dutp + h2o -> dump + pyrophosphate  (cytosol)
   Genes: dut [ACIAD0901]

6. dtmp kinase
   dtmp + atp <-> adp + dtdp  (cytosol)
   Genes: tmk [ACIAD2588]

7. dtdp kinase
   atp + dtdp <-> adp + ttp  (cytosol)
   Genes: ndk [ACIAD0556]

Genes: ndk, ACIAD_RS03320, ACIAD_RS03315, tmk, dut